Organism: Homo sapiens
Source: UniProt family, family

Members (5):
PPP2R5A, PPP2R5B, PPP2R5C, PPP2R5D, PPP2R5E

Category: Phosphatase 2A regulatory subunit B56